Pathway: UDP-N-acetyl-alpha-D-glucosamine biosynthesis
Organism: Staphylococcus carnosus (strain TM300)

Class: Nucleotide-sugar biosynthesis

Sub-pathway: N-acetyl-alpha-D-glucosamine 1-phosphate from alpha-D-glucosamine 6-phosphate (route II)
Step 2 of 2: Bifunctional protein GlmU, gene glmU (Sca_0149), UniProt B9DLD6, EC 2.7.7.23, 2.3.1.157
  alpha-D-glucosamine 1-phosphate + acetyl-CoA = N-acetyl-alpha-D-glucosamine 1-phosphate + CoA + H(+) [RHEA:13725]
  N-acetyl-alpha-D-glucosamine 1-phosphate + UTP + H(+) = UDP-N-acetyl-alpha-D-glucosamine + diphosphate [RHEA:13509]
  Cofactors: Mg(2+)
  Location: Cytoplasm
  Evidence for the pathway: by sequence model

Sub-pathway: UDP-N-acetyl-alpha-D-glucosamine from N-acetyl-alpha-D-glucosamine 1-phosphate
Step 1 of 1: Bifunctional protein GlmU, gene glmU (Sca_0149), UniProt B9DLD6, EC 2.7.7.23, 2.3.1.157
  alpha-D-glucosamine 1-phosphate + acetyl-CoA = N-acetyl-alpha-D-glucosamine 1-phosphate + CoA + H(+) [RHEA:13725]
  N-acetyl-alpha-D-glucosamine 1-phosphate + UTP + H(+) = UDP-N-acetyl-alpha-D-glucosamine + diphosphate [RHEA:13509]
  Cofactors: Mg(2+)
  Location: Cytoplasm
  Function: Catalyzes the last two sequential reactions in the de novo biosynthetic pathway for UDP-N-acetylglucosamine (UDP-GlcNAc). The C-terminal domain catalyzes the transfer of acetyl group from acetyl coenzyme A to glucosamine-1-phosphate (GlcN-1-P) to produce N-acetylglucosamine-1-phosphate (GlcNAc-1-P), which is converted into UDP-GlcNAc by the transfer of uridine 5-monophosphate (from uridine 5-triphosphate), a reaction catalyzed by the N-terminal domain.
  Evidence for the pathway: by sequence model
